Regulator: GPC6
Type: protein
Organism: Homo sapiens
Identifier: Q9Y625
Protein name: Glypican-6

Targets:
GPC6 up-regulates the activity of PTCH1 by binding. PMID 31756413
GPC6 up-regulates the activity of SHH by binding. PMID 31756413
GPC6 down-regulates the activity of WNT5A by binding. PMID 31756413